Left side:
- N(omega)-methyl-L-arginyl-[protein]: GENERIC:11990; reactive part N(omega)-methyl-L-arginine residue (CHEBI:65280)
- S-adenosyl-L-methionine [S-adenosyl-L-methionine zwitterion]: CHEBI:59789; formula C15H23N6O5S, charge 1; SMILES C[S+](CC[C@H]([NH3+])C(=O)[O-])C[C@H]1O[C@@H](n2cnc3c(N)ncnc32)[C@H](O)[C@@H]1O
Right side:
- N(omega),N(omega)'-dimethyl-L-arginyl-[protein]: GENERIC:11992; reactive part N(omega),N(omega)'-dimethyl-L-arginine residue (CHEBI:88221)
- S-adenosyl-L-homocysteine [S-adenosyl-L-homocysteine zwitterion]: CHEBI:57856; formula C14H20N6O5S, charge 0; SMILES Nc1ncnc2c1ncn2[C@@H]1O[C@H](CSCC[C@H]([NH3+])C(=O)[O-])[C@@H](O)[C@H]1O
- H(+) [hydron]: CHEBI:15378; formula H, charge 1; SMILES [H+]
Reaction SMILES (left to right): *N[C@@H](CCCNC(=[NH2+])NC)C(*)=O.C[S+](CC[C@H]([NH3+])C(=O)[O-])C[C@H]1O[C@@H](N2C=NC3=C2N=CN=C3N)[C@H](O)[C@@H]1O>>*N[C@@H](CCCN/C(NC)=[NH+]/C)C(*)=O.NC1=NC=NC2=C1N=CN2[C@@H]1O[C@H](CSCC[C@H]([NH3+])C(=O)[O-])[C@@H](O)[C@H]1O.[H+]
Status: approved, chemically balanced.

Literature: PMID:18404153, PMID:25979344, PMID:17363895, PMID:23071334, PMID:18984161, PMID:11413150

These participants make up RHEA:48112: N(omega)-methyl-L-arginyl-[protein] + S-adenosyl-L-methionine = N(omega),N(omega)'-dimethyl-L-arginyl-[protein] + S-adenosyl-L-homocysteine + H(+)
Cross-references: KEGG R11218; MetaCyc RXN-16892
Comment: RHEA:48112 part of RHEA:48108
